ANK1: pathway-derived functional interactions
Reactome functional interaction network. Organism: Homo sapiens.

- ANK1 is functionally linked, without direction, to [same complex, shared input] ACTR10, ACTR1A, ARCN1, ARF4, ARFGAP1, ARFGAP2, ARFGAP3, BET1, BET1L, CAPZA1, CAPZA2, CAPZA3, CAPZB, CD55, CD59, CHL1, COG1, COG2, COG3, COG4, COG5, COG6, COG7, COG8, COPA, COPB1, COPB2, COPE, COPG1, COPG2, COPZ1, COPZ2, DCTN1, DCTN2, DCTN3, DCTN4, DCTN5, DCTN6, DYNC1H1, DYNC1I1, DYNC1I2, DYNC1LI1, DYNC1LI2, DYNLL1, DYNLL2, FOLR1, GBF1, GOLGA2, GOLGB1, GORASP1, GOSR1, GOSR2, INS, KCNQ2, KCNQ3, KDELR1, L1CAM, NFASC, NRCAM, RAB1B, SCN1B, SCN5A, SPTA1, SPTAN1, SPTB, SPTBN1, SPTBN2, SPTBN4, SPTBN5, STX5, TMED10, TMED2, TMED3, TMED7, TMED9, TMEM115, USO1, YKT6.